Organism: Homo sapiens
Source: miRTarBase
Content: experimentally tested microRNA to target interactions; genes are those of the organism named

Weak evidence from HITS-CLIP, PMID 19536157 (4):
ELN, FXN, GDE1, NUP42

Weak evidence from HITS-CLIP, PMID 23313552 (3):
APOL6 ATXN2 NPR1

Weak evidence from HITS-CLIP, PMID 23824327 (7):
- RPH3AL (rabphilin 3A like (without C2 domains))
- CRLF1 (cytokine receptor like factor 1)
- LRTOMT (leucine rich transmembrane and O-methyltransferase domain containing)
- CACUL1 (CDK2 associated cullin domain 1)
- THBS2 (thrombospondin 2)
- FGF19 (fibroblast growth factor 19)
- RIF1 (replication timing regulatory factor 1)

Weak evidence from HITS-CLIP, PMID 24906430 (2):
- GLI2 (GLI family zinc finger 2)
- MAPK10 (mitogen-activated protein kinase 10)

Weak evidence from HITS-CLIP, PMID 27418678 (1):
- MAF (MAF bZIP transcription factor)

Weak evidence from HITS-CLIP, PMID 28735896 (2):
SLC66A2 SNW1

Weak evidence from PAR-CLIP, PMID 20371350 (1):
YKT6

Weak evidence from PAR-CLIP, PMID 21572407 (3):
- ADM (adrenomedullin)
- MARCHF9 (membrane associated ring-CH-type finger 9)
- SRPRA (SRP receptor subunit alpha)

Weak evidence from PAR-CLIP, PMID 22012620 (2):
TRIM71, TNRC6A

Weak evidence from PAR-CLIP, PMID 23446348 (8):
H3-4, DNAJC8, H2AC21, ZNF321P, LEAP2, PAQR3, GLRX, SETBP1

Weak evidence from PAR-CLIP, PMID 23592263 (32):
SETD1B, MAX, KLHDC8A, UCK1, PRRC2B, ZBTB7A, PGPEP1, TMED10, SPATA6, UBE2S, EPN1, UQCRH, MUC17, TMEM43, CYP11A1, MID1IP1, TIMCC, UBTF, CSTF2, CYP2W1, COX10, NAA50, MDM4, ASB6, TRIM28,
CABP4, FOXRED2, DDX39B, BMP2, CDH6, HDGF, SEC22C

Weak evidence from PAR-CLIP, PMID 24398324 (4):
NCOA3 PLCG2 USH1G ZNF385A

Weak evidence from PAR-CLIP, PMID 26701625 (29):
ARL2 CDKN1A SELENON GINS3 CCND1 CHERP TNRC18 FBRS SPRY4 R3HDM4 ESS2 IP6K1 MLX PABPN1 MPP2 LMNB2 FBXL18 SCAMP4 PDLIM5 MEF2D PPP1R9B CBX6 TCF3 RPS6KA4 PLEKHM1
PTMS MLLT1 TOR2A C8orf58

Weak evidence from PAR-CLIP, PMID 27292025 (5):
- FIBCD1 (fibrinogen C domain containing 1)
- MICAL2 (microtubule associated monooxygenase, calponin and LIM domain containing 2)
- PPIA (peptidylprolyl isomerase A)
- RAB5C (RAB5C, member RAS oncogene family)
- RHOB (ras homolog family member B)

microRNA: hsa-miR-6819-5p
